(25R)-26-hydroxycholest-4-en-3-one (cpd32556) in ModelSEED biochemistry

formula C27H44O2, charge 0, mass 400.643; SMILES C[C@@H](CO)CCC[C@@H](C)[C@H]1CC[C@H]2[C@@H]3CC=C4CC(=O)CC[C@]4(C)[C@H]3CC[C@]12C; InChIKey INJATQJTRGLRBH-LUZKGJLSSA-N

Synonyms: (25R)-3-oxocholest-4-en-26-ol; 26-hydroxycholest-4-en-3-one

MetaCyc CPD-19069; ChEBI 83861

Formed in:
- O2 + 2 H+ + Cholestenone + 2 Reduced-ferredoxins <=> H2O + 2 Oxidized-ferredoxins + (25R)-26-hydroxycholest-4-en-3-one (rxn48335)
- O2 + 2 H+ + Cholestenone + 2 reduced [2Fe-2S]-[ferredoxin] <=> H2O + (25R)-26-hydroxycholest-4-en-3-one + 2 oxidized [2Fe-2S]-[ferredoxin] (rxn51824)
- 25-hydroxycholest-4-en-3-one <=> (25R)-26-hydroxycholest-4-en-3-one (rxn58952)
Consumed in:
- O2 + 2 H+ + 2 Reduced-ferredoxins + (25R)-26-hydroxycholest-4-en-3-one <=> 2 H2O + 2 Oxidized-ferredoxins + (25R)-26-oxocholest-4-en-3-one (rxn46522)
- O2 + 2 H+ + (25R)-26-hydroxycholest-4-en-3-one + 2 reduced [2Fe-2S]-[ferredoxin] <=> 2 H2O + (25R)-26-oxocholest-4-en-3-one + 2 oxidized [2Fe-2S]-[ferredoxin] (rxn51825)
- Acceptor + (25R)-26-hydroxycholest-4-en-3-one <=> Donor-H2 + (25R)-26-oxocholest-4-en-3-one (rxn60042)